Uchl3 (MGI:MGI:1355274)
Organism: Mus musculus
Type: Gene Ontology causal activity model

Annotated activities:
- Uchl3 has deubiquitinase activity [PMID 26609154]
- Uchl3 acts causally upstream of or within eating behavior [PMID 11555633]
- Uchl3 acts causally upstream of or within retina development in camera-type eye (results in development of retina) [PMID 21052544]
- Uchl3 acts causally upstream of or within protein deubiquitination [PMID 10713173]
- Uchl3 acts causally upstream of or within adult walking behavior [PMID 11555633]